NIT2 (Homo sapiens): relations recorded in Comparative Toxicogenomics Database
Pathway Commons computed the links between genes from records about chemicals. Many just mean that two genes share a chemical or a treatment in the cited papers.

NIT2 has its expression controlled by FGF2 [PMID 37664457].
NIT2 has its state changed by AQP7 [PMID 11972053, 32406909]; AQP9 [PMID 11972053, 19341753, 32406909]; AS3MT [PMID 28537708, 32406909]; CTSL [PMID 23968587, 32406909]; GSTO1 [PMID 16930657, 32406909]; PNP [PMID 12928150, 19248796, 32406909]; SLCO1B1 [PMID 16479312, 32406909].
NIT2 is affected by (+)-catechin [PMID 24763279]; 4,4'-sulfonyldiphenol [PMID 34186270]; Bisphenol B [PMID 34186270]; Lactic Acid [PMID 30851411]; aristolochic acid A [PMID 33212167]; arsenite(3-) [PMID 32406909]; atrazine [PMID 22378314]; benzo[a]pyrene [PMID 27901495]; bisphenol A [PMID 32145629, 34186270, 37567409]; bisphenol F [PMID 34186270]; cisplatin [PMID 27392435]; dexamethasone [PMID 25047013]; dicrotophos [PMID 28302478]; doxorubicin [PMID 29803840]; isotretinoin [PMID 20436886]; ivermectin [PMID 32959892]; microcystin RR [PMID 19111056]; paracetamol [PMID 29067470]; quercetin [PMID 21632981]; rotenone [PMID 29955902]; sunitinib [PMID 31533062]; trichostatin A [PMID 24935251]; urethane [PMID 28818685]; valproic acid [PMID 29154799].
NIT2 is in a complex with G3BP1.